Uremic Toxins and Inflammation: Metabolic Pathways Affected in Non-Dialysis-Dependent Stage 5 Chronic Kidney Disease
Uremic Toxins and Inflammation: Metabolic Pathways Affected in Non-Dialysis-Dependent Stage 5 Chronic Kidney Disease. María Peris-Fernández, et al. Biomedicines. 2024 Mar;12(3). PMC10967732, F4

Graphical representation of the metabolic pathway involving alpha keto isovalerate
